RHEA:52788: magnesium dechelatase

Enzyme classification: EC 4.99.1.10, magnesium dechelatase
Equation: chlorophyll a + 2 H(+) = pheophytin a + Mg(2+)
Left side:
- chlorophyll a [chlorophyll a(1−)]: CHEBI:58416; formula C55H71MgN4O5, charge -1; SMILES C=Cc1c(C)c2n3c1C=C1C(C)=C(CC)C4=[N+]1[Mg-2]31n3c(c(C)c5c3=C(C3=[N+]1C(=C2)[C@@H](C)[C@@H]3CCC(=O)OC/C=C(\C)CCC[C@H](C)CCC[C@H](C)CCCC(C)C)[C-](C(=O)OC)C5=O)=C4
- 2 x H(+) [hydron]: CHEBI:15378; formula H, charge 1; SMILES [H+]
Right side:
- pheophytin a [pheophytin a(1−)]: CHEBI:136840; formula C55H73N4O5, charge -1; SMILES C=Cc1c(C)c2cc3nc(c4c5[nH]c(cc6nc(cc1[nH]2)C(C)=C6CC)c(C)c5C(=O)[C-]4C(=O)OC)[C@@H](CCC(=O)OC/C=C(\C)CCC[C@H](C)CCC[C@H](C)CCCC(C)C)[C@@H]3C
- Mg(2+) [magnesium(2+)]: CHEBI:18420; formula Mg, charge 2; SMILES [Mg+2]
Reaction SMILES (left to right): C=CC1=C2/C=C3/C(C)=C(CC)C4=[N+]3[Mg-2]35N2C(=C1C)/C=C1/[C@@H](C)[C@H](CCC(=O)OC/C=C(\C)CCC[C@H](C)CCC[C@H](C)CCCC(C)C)C(=[N+]13)C1=C2/C(=C(C)\C(=C\4)N25)C(=O)[C-]1C(=O)OC.[H+].[H+]>>C=CC1=C2/C=C3\N=C(/C=C4NC5=C(C6=N/C(=C\C(=C1C)N2)[C@@H](C)[C@@H]6CCC(=O)OC/C=C(\C)CCC[C@H](C)CCC[C@H](C)CCCC(C)C)[C-](C(=O)OC)C(=O)\C5=C\4C)C(CC)=C3C.[Mg+2]
Status: approved, chemically balanced.
Cross-references: MetaCyc RXN-8378; KEGG R08584

Enzymes curated in Swiss-Prot (2 proteins, 1 organisms):
- Arabidopsis thaliana (Mouse-ear cress): SGR1, Magnesium dechelatase SGR1, chloroplastic (O82741; experimental; PMID:27604697); SGR2, Magnesium dechelatase SGR2, chloroplastic (Q66WT5; experimental; PMID:27604697)

Literature: PMID:15154496, PMID:36173179, PMID:11204197, PMID:15890522, PMID:27604697, PMID:34745453, PMID:39182428
